GSH degradosomal complex
Organism: Saccharomyces cerevisiae S288C
Source: CYC2008 curated catalogue

Subunits:
DUG1
DUG2
DUG3

Method: Affinity Capture-Western,Two-hybrid
References: PMID 17179087